MALRD1
Organism: Homo sapiens
Identifier: Q5VYJ5
Protein name: MAM and LDL-receptor class A domain-containing protein 1

Regulation collected from pathway and interaction resources:
FOXP3 (Forkhead box protein P3) regulates transcription of MALRD1 [HTRIdb; PMID 20554955]

Intercellular roles and location: cell surface, intracellular, receptor, transmembrane